MNXR157097: Exchange of SerPheLys

Reaction: Seryl-Phenylalanyl-Lysine [side 1] = Seryl-Phenylalanyl-Lysine [side 2]
Mass and charge balanced. Transport between compartments.
Compounds:
- Seryl-Phenylalanyl-Lysine (MNXM744882; biggM:serphelys), C18H29N4O5, charge 1, SMILES N[C@H](CO)C(=O)N[C@@H](CC1=CC=CC=C1)C(=O)N[C@H](CCCC[NH3+])C(=O)O

The same reaction in each source database:
- BiGG EX_serphelys_e (Exchange of SerPheLys): Seryl-Phenylalanyl-Lysine [model boundary] = Seryl-Phenylalanyl-Lysine [extracellular]
